Dimethylallyl diphosphate biosynthesis in Picosynechococcus sp. (strain ATCC 27264 / PCC 7002 / PR-6) (Agmenellum quadruplicatum)

Class: Isoprenoid biosynthesis

Sub-pathway: dimethylallyl diphosphate from (2E)-4-hydroxy-3-methylbutenyl diphosphate
Step 1 of 1: 4-hydroxy-3-methylbut-2-enyl diphosphate reductase, gene ispH (SYNPCC7002_A0517), UniProt B1XPG7, EC 1.17.7.4
  isopentenyl diphosphate + 2 oxidized [2Fe-2S]-[ferredoxin] + H2O = (2E)-4-hydroxy-3-methylbut-2-enyl diphosphate + 2 reduced [2Fe-2S]-[ferredoxin] + 2 H(+) [RHEA:24488]
  dimethylallyl diphosphate + 2 oxidized [2Fe-2S]-[ferredoxin] + H2O = (2E)-4-hydroxy-3-methylbut-2-enyl diphosphate + 2 reduced [2Fe-2S]-[ferredoxin] + 2 H(+) [RHEA:24825]
  Cofactors: [4Fe-4S] cluster
  Function: Catalyzes the conversion of 1-hydroxy-2-methyl-2-(E)-butenyl 4-diphosphate (HMBPP) into a mixture of isopentenyl diphosphate (IPP) and dimethylallyl diphosphate (DMAPP). Acts in the terminal step of the DOXP/MEP pathway for isoprenoid precursor biosynthesis.
  Evidence for the pathway: by sequence model
